Relations of Homo sapiens ISL1-DT in Comparative Toxicogenomics Database, through Pathway Commons

ISL1-DT is affected by aristolochic acid A [PMID 33212167]; bisphenol A [PMID 31601247]; fulvestrant [PMID 31601247].